Pathway figure: Summary of the effects of DA on synaptic integration
Paper: State-Dependent Modulation of Amygdala Inputs by Dopamine-Induced Enhancement of Sodium Currents in Layer V Entorhinal Cortex. J. Amiel Rosenkranz, et al. J Neurosci. 2007 Jun 27;27(26):7054-7069. PMC6672235, Figure 12
Automatic matches of the figure's words to Homo sapiens gene names (unchecked): PRKCA, ADCY1, ADCY2, ADCY3, ADCY5, ADCY10, PRKD3, PLCE1, PLCD3, PLCB1, PRKCB, PRKCD, PRKCE, PRKCG, ADCY6, ADCY7, ADCY9, ADCY4, PRKCQ, PRKCZ, PLCB3, PLCB4, PLCD1, PLCB2, PLCG2, ADCY8, PRKCH, PLCG1, REST, PRKCI, PLCZ1, PLCD4

Caption: Summary of the effects of DA on synaptic integration. A, DA exerts two primary actions on summation of PSPs: (1) increase in summation (Σ) at depolarized membrane potentials (Vdepol) by enhancement of Na currents, and (2) reduction in summation near Vrest by enhancement of h-currents. B, Activation of DA D1 receptors reduced summation near Vrest by a pathway dependent on adenylyl cyclase and cAMP (). C, Activation of DA D2 receptors increased summation by a pathway dependent on PLC, internal Ca2+, and PP2B. Blockade of PKC exerted an opposing influence, consistent with a D2-mediated enhancement of summation through reduction in Na-channel phosphorylation (∼P), which increases Na-channel activity. This, however, does not rule out other ion channels or signaling molecules in the actions of DA. Our data indicate that these are the most prominent signaling cascades and ion channels involved in the DAergic actions under these conditions. In addition, although our data are consistent with D2-mediated modulation of dendritic excitability, it is possible that this does not occur via modulation of Na+ channels and does not rule out potential involvement of D1 receptors. Signaling molecules in bold lettering indicate evidence from the current study. Signaling molecules in italics represent evidence from a previous study (). Gray lettering indicates signaling molecules that are known to usually be in that signaling cascade but that were not examined in this study. AC, Adenylyl cyclase; PIP2, phosphatidylinositol 4,5-bisphosphate; IP3, inositol 1,4,5-trisphosphate; DAG, diacylglycerol; ER, endoplasmic reticulum.
